Text mining of the figure suggests these Homo sapiens genes: IDO1, DLX3, TDO2, KMO, HAAO, KATNB1, F11R, TSTD1

Caption: Tryptophan kynurenine pathway. HAAO: 3‐hydroxyanthranilate 3,4‐dioxygenase; IDO: indoleamine 2,3‐dioxygenase; K3H: kynurenine 3‐hydroxylase; KAT: kynurenine aminotransferase; KMO: kynurenine 3‐monooxygenase; TDO: tryptophan 2,3‐dioxygenase
Paper: Gut Microbiota Composition and Modulation in Developmental and Epileptic Encephalopathies. Takwa Ammar, et al. Eur J Neurosci. 2025 Aug 26;62(4). PMC12379177, F2
Pathway figure: Tryptophan kynurenine pathway
